Management of Pediatric and Adult Patients with Medulloblastoma
Management of Pediatric and Adult Patients with Medulloblastoma. Allison M Martin, et al. Curr Treat Options Oncol. ;15(4):581-594. PMC4216607, Figure 1

Panel A: WNT pathway. The extracellular ligand WNT binds to the receptor Frizzled (FRZ), leading to inhibition of the GSK3β, AXIN and APC mediated phosphorylation and degradation of betacatenin in the cytoplasm. Free beta-catenin can then translocate to the nucleus where it activates expression of pro-proliferative genes, including CYCLIN D1 and MYC.Panel B: SHH pathway. In canonical Hedgehog signaling, SHHbinds to its receptor PTCH, relieving PTCH inhibition of SMO. This allows SMO to initiate activation of GLI2, which can then translocate to the nucleus and drive transcription of target genes, such as GLI1.Panel C: MYC pathway. Signaling through receptor tyrosine kinases, enhanced WNT pathway activation, and gene amplification all lead to increased levels of MYC. MYC protein translocates to the nucleus, where it heterodimerizes with the E-box protein MAX.

Candidate Homo sapiens genes, from OCR of the figure and alias matching: SHH, SMO, GLI2, APC, MYC, CDK4, MAX
